Pathway figure: Strigolactone biosynthetic pathway originating from Beta-carotene in plastids
Paper: Strigolactones and their crosstalk with other phytohormones. L O Omoarelojie, et al. Ann Bot. 2019 Nov;124(5):749-767. PMC6868373, F3

Caption: Strigolactone biosynthetic pathway originating from β-carotene in plastids. ① D27 isomerise all-trans-β-carotene to form 9-cis-β-carotene; ② CCD7 cleavage of 9-cis-β-carotene to yield 9-cis-β-apo-10′-carotenal and β-ionone; ③ carlactone is produced from 9-cis-β-apo-10′-carotenal by CCD8; ④ carlactone is exported from the plastid into the cytoplasm; MAX1 catalyses the biosynthesis of ⑤ carlactonoic acid from carlactone and the conversion of carlactonoic acid to ⑥ methyl carlactonoate; ⑦ 5-deoxystrigol; ⑧ strigol directly as seen in moonseed; ⑨ strigol via 5-deoxystrigol as seen in cotton; ⑩ 4-deoxyorobanchol, ⑪ orobanchol directly in cowpea, and ⑫ orobanchol via 4-deoxyorobanchol as in rice.
